Organism: Haloquadratum walsbyi (strain DSM 16790 / HBSQ001)

Sub-pathway: L-tryptophan from chorismate
Step 2 of 5: Anthranilate phosphoribosyltransferase, gene trpD (HQ_3169A), UniProt Q18FI8, EC 2.4.2.18
  N-(5-phospho-beta-D-ribosyl)anthranilate + diphosphate = 5-phospho-alpha-D-ribose 1-diphosphate + anthranilate [RHEA:11768]
  Cofactors: Mg(2+)
  Function: Catalyzes the transfer of the phosphoribosyl group of 5-phosphorylribose-1-pyrophosphate (PRPP) to anthranilate to yield N-(5'-phosphoribosyl)-anthranilate (PRA).
  Evidence for the pathway: by sequence model

Pathway: L-tryptophan biosynthesis (amino-acid biosynthesis) in Haloquadratum walsbyi (strain DSM 16790 / HBSQ001).
